Type: protein
Organism: Homo sapiens

Curated causal relations that act on it:
CDK1 (Cyclin-dependent kinase 1) down-regulates [this protein] by phosphorylation at Ser71 (KGGSTSSsPSRRRGS).
  Evidence (PMID 14718546; Homo sapiens): The binding of the nk fragment to chromatin pretreated with an s-phase extract was suppressed by incubation with an m-phase extract. Enzyme inhibitor experiments revealed that multiple kinases participate in the suppression. One of these kinases was shown to be cdc2 experiments involving a mutant nk fragment showed that the phosphorylation of serine 71 by cdc2 kinase is responsible for the suppression.

Regulated entity: LBR
Identifier: Q14739
Protein name: Delta(14)-sterol reductase LBR